Organism: Homo sapiens

Regulation collected from pathway and interaction resources:
1. Signalling regulators without a cited paper, each inhibits [this gene product]: MAPK1, MAPK3, SRC [Wang]
2. HIF1A (Hypoxia-inducible factor 1-alpha) regulates transcription of [this gene product] [HTRIdb; PMID 19828020]

Intercellular roles and location: ecm, extracellular, intracellular, ligand, receptor, secreted, transmembrane
SignaLink pathways: Receptor tyrosine kinase

Target: FGF22
Identifier: Q9HCT0
Protein name: Fibroblast growth factor 22